Azeliragon (USAN/INN)
KEGG drug D11147

## Properties
  Formula: C32H38ClN3O2
  Exact mass: 531.2653
  Mol weight: 532.11

## Efficacy
  Dementia therapeutic agent

## Comment
  Treatment of mild to moderate Alzheimer's disease

## Cross-references
  CAS: 603148-36-3
  PubChem: 376219071
